# 2-Oxocarboxylic acid chain extension, 2-oxoglutarate => 2-oxoadipate => 2-oxopimelate => 2-oxosuberate
KEGG module M00608
Class: Pathway modules > Energy metabolism > Methane metabolism

Reaction steps
1) 2-Oxoglutarate + Acetyl-CoA => (R)-2-Hydroxybutane-1,2,4-tricarboxylate. Acetyl-CoA + H2O + 2-Oxoglutarate <=> (R)-2-Hydroxybutane-1,2,4-tricarboxylate + CoA (R00271, EC 2.3.3.14); catalysed by methanogen homocitrate synthase (aksA, K10977).
2) (R)-2-Hydroxybutane-1,2,4-tricarboxylate => (Z)-But-1-ene-1,2,4-tricarboxylate. (R)-2-Hydroxybutane-1,2,4-tricarboxylate <=> (Z)-But-1-ene-1,2,4-tricarboxylate + H2O (R03444, EC 4.2.1.114, 4.2.1.-); catalysed by methanogen homoaconitase large subunit (aksD, K16792), methanogen homoaconitase small subunit (aksE, K16793).
3) (Z)-But-1-ene-1,2,4-tricarboxylate => Homoisocitrate. Homoisocitrate <=> (Z)-But-1-ene-1,2,4-tricarboxylate + H2O (R04371, EC 4.2.1.114, 4.2.1.36); catalysed by methanogen homoaconitase large subunit (aksD, K16792), methanogen homoaconitase small subunit (aksE, K16793).
Alternative to steps 2-3: (R)-2-Hydroxybutane-1,2,4-tricarboxylate => Homoisocitrate. (R)-2-Hydroxybutane-1,2,4-tricarboxylate <=> Homoisocitrate (R09720, EC 4.2.1.114); catalysed by methanogen homoaconitase large subunit (aksD, K16792), methanogen homoaconitase small subunit (aksE, K16793).
4) Homoisocitrate => 2-Oxoadipate. Homoisocitrate + NAD+ <=> 2-Oxoadipate + CO2 + NADH + H+ (R01934, EC 1.1.1.286, 1.1.1.87); catalysed by methanogen homoisocitrate dehydrogenase (aksF, K10978).
5) 2-Oxoadipate + Acetyl-CoA => (R)-(Homo)2-citrate. 2-Oxoadipate + Acetyl-CoA + H2O <=> (R)-(Homo)2-citrate + CoA (R08331, EC 2.3.3.-); catalysed by methanogen homocitrate synthase (aksA, K10977).
6) (R)-(Homo)2-citrate => cis-(Homo)2-aconitate. (R)-(Homo)2-citrate <=> cis-(Homo)2-aconitate + H2O (R10392, EC 4.2.1.114); catalysed by methanogen homoaconitase large subunit (aksD, K16792), methanogen homoaconitase small subunit (aksE, K16793).
7) cis-(Homo)2-aconitate => (-)-threo-Iso(homo)2-citrate. cis-(Homo)2-aconitate + H2O <=> (-)-threo-Iso(homo)2-citrate (R10393, EC 4.2.1.114); catalysed by methanogen homoaconitase large subunit (aksD, K16792), methanogen homoaconitase small subunit (aksE, K16793).
Alternative to steps 6-7: (R)-(Homo)2-citrate => (-)-threo-Iso(homo)2-citrate. (R)-(Homo)2-citrate <=> (-)-threo-Iso(homo)2-citrate (R10391, EC 4.2.1.114); catalysed by methanogen homoaconitase large subunit (aksD, K16792), methanogen homoaconitase small subunit (aksE, K16793).
8) (-)-threo-Iso(homo)2-citrate => 2-Oxopimelate. (-)-threo-Iso(homo)2-citrate + NAD+ <=> 2-Oxopimelate + CO2 + NADH + H+ (R08214, EC 1.1.1.-); catalysed by methanogen homoisocitrate dehydrogenase (aksF, K10978).
9) 2-Oxopimelate + Acetyl-CoA => (R)-(Homo)3-citrate. 2-Oxopimelate + Acetyl-CoA + H2O <=> (R)-(Homo)3-citrate + CoA (R08332, EC 2.3.3.-); catalysed by methanogen homocitrate synthase (aksA, K10977).
10) (R)-(Homo)3-citrate => cis-(Homo)3-aconitate. (R)-(Homo)3-citrate <=> cis-(Homo)3-aconitate + H2O (R10395, EC 4.2.1.114); catalysed by methanogen homoaconitase large subunit (aksD, K16792), methanogen homoaconitase small subunit (aksE, K16793).
11) cis-(Homo)3-aconitate => (-)-threo-Iso(homo)3-citrate. cis-(Homo)3-aconitate + H2O <=> (-)-threo-Iso(homo)3-citrate (R10396, EC 4.2.1.114); catalysed by methanogen homoaconitase large subunit (aksD, K16792), methanogen homoaconitase small subunit (aksE, K16793).
Alternative to steps 10-11: (R)-(Homo)3-citrate => (-)-threo-Iso(homo)3-citrate. (R)-(Homo)3-citrate <=> (-)-threo-Iso(homo)3-citrate (R10394, EC 4.2.1.114); catalysed by methanogen homoaconitase large subunit (aksD, K16792), methanogen homoaconitase small subunit (aksE, K16793).
12) (-)-threo-Iso(homo)3-citrate => 2-Oxosuberate. (-)-threo-Iso(homo)3-citrate + NAD+ <=> 2-Oxosuberate + CO2 + NADH + H+ (R08215, EC 1.1.1.-); catalysed by methanogen homoisocitrate dehydrogenase (aksF, K10978).

Required orthologs, block by block
1) methanogen homocitrate synthase (aksA, K10977)
2) complex of methanogen homoaconitase large subunit (aksD, K16792) + methanogen homoaconitase small subunit (aksE, K16793)
3) methanogen homoisocitrate dehydrogenase (aksF, K10978)

Logical definition
K10977 K16792+K16793 K10978

Pathways
Lysine biosynthesis (map00300)
Methane metabolism (map00680)
Metabolic pathways (map01100)
Microbial metabolism in diverse environments (map01120)
2-Oxocarboxylic acid metabolism (map01210)
Biosynthesis of amino acids (map01230)
Biosynthesis of cofactors (map01240)

Reaction modules
RM001  2-Oxocarboxylic acid chain extension by tricarboxylic acid pathway

Comment
Organism group: methanogenic archaea

References
Howell DM et al. Alpha-keto acid chain elongation reactions involved in the biosynthesis of coenzyme B (7-mercaptoheptanoyl threonine phosphate) in methanogenic Archaea. Biochemistry 37:10108-17 (1998) PMID:9665716
Drevland RM et al. Methanogen homoaconitase catalyzes both hydrolyase reactions in coenzyme B biosynthesis. J Biol Chem 283:28888-96 (2008) doi:10.1074/jbc.M802159200
Howell DM et al. Identification of enzymes homologous to isocitrate dehydrogenase that are involved in coenzyme B and leucine biosynthesis in methanoarchaea. J Bacteriol 182:5013-6 (2000) doi:10.1128/JB.182.17.5013-5016.2000
